PARK7 (Parkinsonism associated deglycase)
Homo sapiens, CollecTRI

Content: signed transcription factor to target gene interactions collected from curated and text-mined resources

Activated targets (7):
- GCLM (glutamate-cysteine ligase modifier subunit): GOA; PMID 17015834
- ICAM1 (intercellular adhesion molecule 1): GOA; PMID 21097510
- TXN (thioredoxin): GOA; PMID 22492997
- CXCL8 (C-X-C motif chemokine ligand 8): GOA; PMID 21097510
- NQO1 (NAD(P)H quinone dehydrogenase 1): GOA; PMID 17015834
- TH (tyrosine hydroxylase): GOA; PMID 16731528
- SLC18A2 (solute carrier family 18 member A2): GOA; PMID 24252804

Repressed targets (1):
- BBC3 (BCL2 binding component 3): GOA; PMID 22683601
